Pathway: peptidoglycan biosynthesis
Organism: Picosynechococcus sp. (strain ATCC 27264 / PCC 7002 / PR-6) (Agmenellum quadruplicatum)

Class: Cell wall biogenesis

Member: D-alanine--D-alanine ligase, gene ddl (SYNPCC7002_A1584), UniProt B1XNQ0, EC 6.3.2.4
  2 D-alanine + ATP = D-alanyl-D-alanine + ADP + phosphate + H(+) [RHEA:11224]
  Cofactors: Mg(2+), Mn(2+)
  Location: Cytoplasm
  Function: Cell wall formation.
  Evidence for the pathway: by sequence model
Member: Phospho-N-acetylmuramoyl-pentapeptide-transferase, gene mraY (SYNPCC7002_A1607), UniProt B1XNS2, EC 2.7.8.13
  UDP-N-acetyl-alpha-D-muramoyl-L-alanyl-gamma-D-glutamyl-meso-2,6-diaminopimeloyl-D-alanyl-D-alanine + di-trans,octa-cis-undecaprenyl phosphate = di-trans,octa-cis-undecaprenyl diphospho-N-acetyl-alpha-D-muramoyl-L-alanyl-D-glutamyl-meso-2,6-diaminopimeloyl-D-alanyl-D-alanine + UMP [RHEA:28386]
  Cofactors: Mg(2+)
  Location: Cell inner membrane; Multi-pass membrane protein
  Function: Catalyzes the initial step of the lipid cycle reactions in the biosynthesis of the cell wall peptidoglycan: transfers peptidoglycan precursor phospho-MurNAc-pentapeptide from UDP-MurNAc-pentapeptide onto the lipid carrier undecaprenyl phosphate, yielding undecaprenyl-pyrophosphoryl-MurNAc-pentapeptide, known as lipid I.
  Evidence for the pathway: by sequence model
Member: Glutamate racemase, gene murI (SYNPCC7002_A0579), UniProt B1XPV8, EC 5.1.1.3
  L-glutamate = D-glutamate [RHEA:12813]
  Function: Provides the (R)-glutamate required for cell wall biosynthesis.
  Evidence for the pathway: by sequence model
